MNXR114535: valienol-1-phosphate guanylyltransferase

Reaction: diphosphate + NDP-1-epi-valienol = 1-epi-Valienol 1-phosphate + Nucleoside triphosphate
Not balanced or not checked.
EC numbers: 2.7.7.91 (valienol-1-phosphate guanylyltransferase)

The same reaction in each source database:
- KEGG R11237: 1-epi-Valienol 1-phosphate + Nucleoside triphosphate <=> NDP-1-epi-valienol + Diphosphate
